Curated chemical-gene interactions, Comparative Toxicogenomics Database
Organism: Homo sapiens

The compound results in decreased expression of mRNA:
- ACAT2, AKR1D1, ALDH18A1, ALDH7A1, ALDH8A1, AMZ2P1, ANG, ANLN, APOC3, AQP11, ARHGAP11A, ASB9, ASPM, ATAD2, ATP6V0E2, AURKA, AURKB, BARD1, BIRC5, BORA, BRCA2, BUB1, BUB1B, C3orf70, C4orf46, C5orf34, CADM1, CAVIN2, CCDC138, CCDC15, CCDC18, CCDC34, CCDC77, CCNA2, CCNB1, CCNE2, CDC20, CDC25A, CDC25C, CDC45, CDC6, CDC7, CDCA2, CDCA3, CDCA5, CDCA7, CDCA7L, CDCA8, CDK1, CDKN3, CENPA, CENPE, CENPF, CENPH, CENPK, CENPU, CEP152, CEP192, CEP55, CFI, CHEK1, CHST9, CIT, CKAP2, CKB, CPB2, CRYBG1, DCDC2, DCK, DDC, DEPDC1, DEPDC1B, DIAPH3, DIO1, DKK1, DLGAP5, DNA2, DNMT3B, DPYD, DSCC1, DSN1, DTL, DTX4, DZIP1, E2F5, E2F7, E2F8, EFCAB11, EHHADH, ENPP3, EPB41L2, ERP27, ESCO2, ESPL1, EXO1, EZH2, FABP1, FAM111B, FAM161A, ZBED8, FAM3B, SACK1D, FANCI, FBXO5, FEN1, FGA, FIRRM, FMO5, FOXA1, FOXM1, FSAF1, GAS2L3, GCA, GDPD5, GGH, GINS1, GINS2, GINS3, GIPC2, GLUD1, GMNN, GRB14, GTSE1, H2AX, H2AZ1, H2AZ2, HADH, HAUS6, HELLS, HHEX, HK2, HMGB2, HMGCR, HMGN3, HMMR, HOXD1, HPR, HSD11B2, HSDL2, IDH1, IDI1, IGDCC3, IL7, IMPA2, IRAK1BP1, IRX3, KANK4, KBTBD7, KCTD3, KIF11 (PMID 22623647)
- KIF15, KIF18A, KIF20A, KIF20B, KIF23, KIF2C, KLHL14, KNTC1, LEAP2, LINC00261, LMNB1, LPAR6, PLPPR1, LRR1, LYZ, MAD2L1, MAGED1, MAL2, MAP2K6, MASTL, MATN3, MBL2, MCM10, MCM2, MCM3, MCM4, MCM5, MCM6, SAXO6, MELK, MIS18A, MIS18BP1, MIXL1, MKI67, MLKL, MND1, MNS1, MPC1, MSH2, MSH6, MSMO1, MTARC1, MTFR2, MYBL1, MYO5C, NASP, NCAPG, NCAPG2, NCAPH, NDC80, NEK2, NFE2L3, NPNT, NR2F2, NUF2, NUSAP1, ODAM, OIP5, ORC1, ORC6, PAH, PANK1, PAQR9, PARPBP, PASK, PBK, PBX3, PCK1, PCLAF, PCNA, PEG10, PIF1, PIMREG, PIP5K1B, PNPLA3, POGLUT3, POLA1, POLD3, POLE2, PPM1H, PPP1R3C, PRC1, PRIM1, PROM1, PSMB9, PSRC1, PXYLP1, RAB11FIP4, RACGAP1, RAD51AP1, RAD54B, RECK, RFC3, RFC5, RHNO1, RHOBTB1, RIDA, RMI2, RNASE4, RNF144A, RRM1, RRM2, SALL1, SAPCD2, SCML1, SCN1A, SERPINA7, SGK1, SGO2, SHCBP1, SHMT1, SKA1, SKP2, SLBP, SLC16A10, SLC2A10, SLC2A2, SLC30A10, SLC38A11, SLC44A3, SLC5A9, SLC6A14, SLCO4C1, SLF1, SMC2, SMC4, SORBS2, SP5, SPAG5, SPC25, SPDL1, SPIN4, SPTLC3, SQLE, STIL, STMN1, SYNC, TBC1D8B, TCEA3, TCEAL1, TCF19, TET1, TEX9, TFDP1, TGFBR3, TK1, TMEM170B, TMEM237, TMPO, TMT1A (PMID 22623647)
- TNFRSF19, TOP2A, TPX2, TRA2A, TRIP13, TTK, TUBA1B, TUBB, TUBB1, TUBB4B, TXNDC16, TYMS, UBD, UBE2C, UBE2T, UNG, VRK1, VSNL1, ZNF362, ZNF385B, ZWILCH, ZWINT (PMID 22623647)
- ACKR3, ADORA2A, AMIGO2, ASNS, BCL2A1, BST2, CCL20, CLGN, COXFA4L2, CSF3, CXCL8, CXCR4, GBP1, GSDME, HERC5, HERC6, HILPDA, HSD11B1, IFI27, IFI35, IFI44, IFI44L, IFI6, IFIH1, IFIT1, IFIT3, IL1RN, IL23A, IL6, IRF7, ISG15, ISG20, LAMB3, LY6E, MARCKS, MET, MMP10, MMP12, MX1, NMB, NR4A3, OAS1, OAS3, PHGDH, PILRA, PLPP3, PTGS2, RGS4, RIGI, RIPK2, RNF19B, RSAD2, SLC7A11, SMS, SOD2, STAT1, TLR2, TNFAIP2 (PMID 19192274)
- DPP4, SLC15A1 (PMID 12806628)
- BCL2L1 (PMID 12697733)

The compound results in increased expression of mRNA:
- ABCC2, ABHD4, ACSL5, ADM, GPAT3, AKR1B10, AKR1C1, AKR1C2, ALDH1L1, ANTXR2, AQP3, ARAP2, ARHGAP27, ARRDC2, ATG2A, BAIAP2L1, BCAR1, C11orf96, CCL15, CD14, CDKN1A, CDKN2B, CLIP2, CPEB4, CREB5, CSTA, CTSB, CTSL, CXCL8, CYP2S1, CYP4F11, DDIT3, DUSP1, DUSP5, EGR1, EGR2, EID3, EMP3, EPHX1, ERCC1, FAM43A, FHL3, FOS, FOSL1, FST, GABRE, GADD45B, GCKR, GCLC, GCNT3, GDF15, GLRX, GOLM1, GOLT1A, GPR137B, GRB10, H2BC21, H2BC5, H3C4, HEY1, HHIPL2, HK1, IER2, IER3, IER5, IER5L, IGFBP3, IL11, IL6R, ITPRIP, JAG1, JUN, KLF5, KLF6, KYNU, LIF, LRP10, LRRC8A, LURAP1L, LY96, MAFF, MAP1B, MAPK13, METRNL, MMP3, MUC20, MXD1, NABP1, NAGS, NCF2, NDRG1, NMRAL2P, OSGIN1, PAEP, PALLD, PAQR5, PDGFA, PHLDA2, PIM1, PLK3, POLD4, PPL, PPP1R15A, PPP1R18, PRAG1, PTGR1, PXDC1, RASD1, RBM24, RBPMS2, RGCC, RHBDD1, RHOC, RIN2, RIT1, S100A11, SEL1L3, SERINC2, SERPINE1, SERPINE2, SERTAD1, SESN2, SFN, SH2D5, SH3RF1, SHB, SLC16A6, SLC20A1, SLC22A15, SLC3A2, SLC40A1, SLC66A1, SLC67A1, SLC6A6, SLC7A11, SMOX, SPRY4, SPSB1, SQSTM1, SRXN1, STX3, TFE3, TGFB1, TGFB1I1, THOP1, TIMP1, TMC6, TMC7, TMC8, TMEM140 (PMID 22623647)
- TNFRSF10D, TNFRSF12A, TNFRSF1A, TRIB1, TRIB3, TUSC3, TXNRD1, UPP1, USP35, VNN1, WDR45, ZFAND2A, ZG16B, ZNF554, ZNF555, ZNF746 (PMID 22623647)
- ANTXR1, AOX1, CCN1, COL1A1, COLEC12, DDX10, EFEMP1, ENPP2, ENTPD3, FBLN1, FGF7, GPM6B, ID3, LXN, MXRA5, NID2, OLFML2B, PPP4R2, RARRES1, SPON1, STS, THBS2, TXNIP (PMID 19192274)
- GCLM, GPX2, GPX3, GSS, IMPDH2, SOD2 (PMID 18222062)
- FBXO30, GPAT3, GSR, RAP1GAP, RRAS2 (PMID 26198647)
- ACE2, TMPRSS2 (PMID 32808185)
- IL1B (PMID 29594315)
- SPINK1 (PMID 28138970)

The compound results in decreased expression of protein:
- CCL20, CXCL8, IL6 (PMID 19192274)
- BCL2L1 (PMID 12697733)
- IGF1R (PMID 23958494)
- IL4 (PMID 19584951)

The compound results in increased expression of protein:
- CDKN1A (PMID 27358234)
- TNF (PMID 19584951)
- TP53 (PMID 14961032)
- VAV1 (PMID 12697733)

The compound results in increased phosphorylation of protein:
- MAPK1, MAPK3, MTOR, RPS6KB1 (PMID 23958494)

The compound results in increased activity of protein:
- HSF1 (PMID 34170685)

The compound results in decreased phosphorylation of protein:
- MAP2K1 (PMID 12697733)

The compound affects the mutagenesis of gene:
- PTCH1 (PMID 18854826)

The compound metabolite binds to protein:
- RAC1 (PMID 12697733)

The compound results in decreased activity of protein:
- RAC1 (PMID 12697733)

The compound results in increased mutagenesis of gene:
- TP53 (PMID 17979968)

The compound affects the activity of protein:
- TPMT (PMID 15571267)

Interactions in context:
- ABCB1 gene polymorphism affects the susceptibility to the compound (PMID 17262810)
- the compound inhibits the reaction [IGF1 protein results in increased phosphorylation of AKT1 protein] (PMID 23958494)
- the compound inhibits the reaction [lipopolysaccharide, E coli O55-B5 results in increased secretion of CCL2 protein] (PMID 36416909)
- the compound inhibits the reaction [lipopolysaccharide, E coli O55-B5 results in increased secretion of CCL3 protein] (PMID 36416909)
- the compound inhibits the reaction [lipopolysaccharide, E coli O55-B5 results in increased secretion of CXCL8 protein] (PMID 36416909)
- the compound inhibits the reaction [IGF1 protein results in increased phosphorylation of FOXO1 protein] (PMID 23958494)
- GSTA1 protein affects the metabolism of the compound (PMID 18155239)
- GSTA2 gene polymorphism affects the susceptibility to the compound (PMID 20434437)
- GSTA2 protein affects the metabolism of the compound (PMID 18155239, 20434437)
- GSTM1 gene polymorphism affects the susceptibility to the compound (PMID 17206640)
- GSTM1 protein affects the metabolism of the compound (PMID 18155239, 20434437)
- HLA-DQA1 gene polymorphism affects the susceptibility to the compound (PMID 25217962)
- HLA-DRB1 gene polymorphism affects the susceptibility to the compound (PMID 25217962)
- [the compound co-treated with Ionomycin co-treated with Tetradecanoylphorbol Acetate] results in increased expression of IFNG mRNA (PMID 29594315)
- the compound inhibits the reaction [IGF1 protein results in increased phosphorylation of IGF1R protein] (PMID 23958494)
- the compound results in increased expression of [IL12A protein binds to IL12B protein] (PMID 19584951)
- the compound inhibits the reaction [lipopolysaccharide, E coli O55-B5 results in increased secretion of IL12B protein] (PMID 36416909)
- [IL6 protein co-treated with IL1A protein co-treated with TNF protein co-treated with lipopolysaccharide, Escherichia coli O111 B4] results in increased susceptibility to the compound (PMID 19362101)
- IMPDH1 promoter mutant form affects the susceptibility to the compound (PMID 17001353)
- the compound results in increased phosphorylation of and results in decreased expression of IRS1 protein (PMID 23958494)
- ITPA gene polymorphism affects the susceptibility to the compound (PMID 15167706, 15571265, 16431304)
- ITPA protein affects the susceptibility to the compound (PMID 21544018)
- 2-(2-amino-3-methoxyphenyl)-4H-1-benzopyran-4-one inhibits the reaction [the compound promotes the reaction [MAPK1 protein binds to TSC2 protein]] (PMID 23958494)
- 2-(2-amino-3-methoxyphenyl)-4H-1-benzopyran-4-one inhibits the reaction [the compound results in increased phosphorylation of MAPK1 protein] (PMID 23958494)
- the compound promotes the reaction [MAPK1 protein binds to TSC2 protein] (PMID 23958494)
- 2-(2-amino-3-methoxyphenyl)-4H-1-benzopyran-4-one inhibits the reaction [the compound promotes the reaction [MAPK3 protein binds to TSC2 protein]] (PMID 23958494)
- 2-(2-amino-3-methoxyphenyl)-4H-1-benzopyran-4-one inhibits the reaction [the compound results in increased phosphorylation of MAPK3 protein] (PMID 23958494)
- the compound promotes the reaction [MAPK3 protein binds to TSC2 protein] (PMID 23958494)
- MOCOS gene SNP results in decreased metabolism of and affects the susceptibility to the compound (PMID 29935280)
- the compound inhibits the reaction [RAC1 protein binds to STAT3 protein] (PMID 12697733)
- RAC1 gene polymorphism affects the susceptibility to the compound (PMID 21372752)
- 2-(2-amino-3-methoxyphenyl)-4H-1-benzopyran-4-one inhibits the reaction [the compound results in increased phosphorylation of RPS6KB1 protein] (PMID 23958494)
- the compound inhibits the reaction [lipopolysaccharide, E coli O55-B5 results in increased secretion of TNF protein] (PMID 36416909)
- TPMT gene affects the susceptibility to the compound (PMID 12168480, 12269967)
- TPMT gene polymorphism affects the susceptibility to the compound (PMID 12509611, 14505127, 15167706)
- TPMT gene SNP affects the susceptibility to the compound (PMID 17206640, 19048245)
- TPMT polymorphism affects the susceptibility to the compound (PMID 15792824)
- TPMT promoter polymorphism affects the susceptibility to the compound (PMID 15349717)
- TPMT protein affects the metabolism of the compound (PMID 15349717)

Effects on cell and tissue processes:
- the compound affects calcium ion homeostasis, in Hepatocytes, Cells, Cultured (PMID 30426164)
- the compound results in increased cell death, in Hepatocytes, Cell Line, Transformed (PMID 28811125)
- the compound affects cell growth, in Hepatocytes, Cells, Cultured (PMID 30426164)
- the compound affects cellular calcium ion homeostasis, in Hep G2 Cells, Intracellular Space (PMID 35156134)
- the compound affects cellular calcium ion homeostasis, in Hepatocytes, Cells, Cultured, Intracellular Space (PMID 35156134)
- [the compound affects cellular calcium ion homeostasis] which results in increased abundance of Calcium, in Hep G2 Cells, Intracellular Space (PMID 35156134)
- [the compound affects cellular calcium ion homeostasis] which results in increased abundance of Calcium, in Hepatocytes, Cells, Cultured, Intracellular Space (PMID 35156134)
- the compound affects cellular metabolic process, in Hep G2 Cells (PMID 35156134)
- the compound affects cellular metabolic process, in Hepatocytes, Cells, Cultured (PMID 35156134)
- the compound results in decreased cellular metabolic process, in Colon, Epithelial Cells, Cell Line, Transformed (PMID 34416244)
- [the compound results in decreased cellular metabolic process] which results in increased abundance of 6-thioguanosine 5'-diphosphate, in Colon, Epithelial Cells, Cell Line, Transformed (PMID 34416244)
- [the compound results in decreased cellular metabolic process] which results in increased abundance of 6-thioguanosine 5'-triphosphate, in Colon, Epithelial Cells, Cell Line, Transformed (PMID 34416244)
- [the compound results in decreased cellular metabolic process] which results in increased abundance of 6-thioguanylic acid, in Colon, Epithelial Cells, Cell Line, Transformed (PMID 34416244)
- the compound results in increased cellular response to DNA damage stimulus, in Hep G2 Cells (PMID 26198647)
- the compound affects glutathione biosynthetic process, in Hepatocytes, Cells, Cultured (PMID 30426164)
- the compound results in increased lipid biosynthetic process, in Hepatocytes, Cell Line, Tumor (PMID 27089845)
- the compound affects lipid metabolic process, in Hep G2 Cells (PMID 35156134)
- the compound affects lipid metabolic process, in Hepatocytes, Cells, Cultured (PMID 35156134)
- [the compound affects lipid metabolic process] which results in increased abundance of Lipids, in Hep G2 Cells (PMID 35156134)
- [the compound affects lipid metabolic process] which results in increased abundance of Lipids, in Hepatocytes, Cells, Cultured (PMID 35156134)
- [the compound affects lipid metabolic process] which results in increased abundance of Phospholipids, in Hepatocytes, Cells, Cultured (PMID 35156134)
- the compound results in increased negative regulation of mitotic cell cycle, in Hep G2 Cells (PMID 26198647)
- the compound affects phospholipid biosynthetic process, in Hepatocytes, Cells, Cultured (PMID 30426164)
- the compound results in increased positive regulation of cell death, in Synovial Membrane, Fibroblasts, Cell Line (PMID 19192274)
- the compound affects reactive oxygen species biosynthetic process, in Hepatocytes, Cells, Cultured (PMID 30426164)
- the compound results in increased reactive oxygen species biosynthetic process, in Hep G2 Cells (PMID 26198647)
- the compound affects reactive oxygen species metabolic process, in Hep G2 Cells (PMID 35156134)
- the compound affects reactive oxygen species metabolic process, in Hepatocytes, Cells, Cultured (PMID 35156134)
- [the compound affects reactive oxygen species metabolic process] which results in increased abundance of Reactive Oxygen Species, in Hep G2 Cells (PMID 35156134)
- [the compound affects reactive oxygen species metabolic process] which results in increased abundance of Reactive Oxygen Species, in Hepatocytes, Cells, Cultured (PMID 35156134)
- the compound affects regulation of mitochondrial membrane potential, in Hepatocytes, Cells, Cultured (PMID 30426164)
- the compound affects superoxide anion generation, in Hepatocytes, Cells, Cultured, Mitochondria (PMID 30426164)

Compound: Azathioprine (MeSH D001379)
